Possible Homo sapiens genes, matched automatically to the figure's text: ATR, USP1, FANCI, FANCD2, BRCA2

Caption: After DNA damage, the Ataxia Telangiectasia and Rad3-related kinase (ATR) activates FA core complex (FANCA/B/C/E/F/G/L/M). The FA core complex then functions as an E3 ubiquitin ligase and monoubiquitinates FANCD2 and FANCI. The Monoubiquitinated FANCD2/FANCI complex is then targeted to chromatin where it forms complex with additional FA proteins and other DNA repair proteins. The USP1 and UAF1 protein complex then deubiquitinates FANCD2/FANCI complex, allowing their release from chromatin. USP1 is also required for localization of FANCD2/FANCI into DNA repair foci.
Paper: The Fanconi Anemia and Breast Cancer Susceptibility Pathways. D. Alan, et al. N Engl J Med. ;362(20):1909-1919. PMC3069698, Figure 1
Pathway figure: The Fanconi Anemia and Breast Cancer Susceptibility Pathways
